Subunit: CBX5
Organism: Homo sapiens

Complexes listed under this subunit:
- CBX5 x4 [PDB; PDB:3i3c, PDB:9cea]
- CBX5 x4, TRIM28 x2 [PDB; PDB:9cdw]
- HT_DM_Cluster322: CBX5, CBX1, PUDP, CBX3, MPHOSPH8 [Compleat; PMID 22036573]
- MBD1-Suv39h1-HP1 complex: SUV39H1, CBX5, MBD1 [CORUM, Compleat; PMID 12711603]
- Suv39h1: CBX5, CBX1, CBX3, TRIM28, SETDB1, ATF7IP, EHMT2, EHMT1 [Compleat; PMID 20129054]
- HT_DM_Cluster85: IMPA2, TXN, IMPA1, CBX5, UBE2V1, UBE2V2, RNF212 [Compleat; PMID 22036573]
- Mis12 centromere complex: ZWINT, CBX5, PMF1, NSL1, MIS12, DSN1 [CORUM, Compleat; PMID 15502821]